MNXR165076: reaction in the MetaNetX namespace

Reaction: 2-oxoglutarate + glutamate-pyoverdine I = L-glutamate + 2-oxoglutarate-pyoverdine I
Mass and charge balanced.
Compounds:
- 2-oxoglutarate (MNXM1368744; chebi:16810), C5H4O5, charge -2, SMILES O=C([O-])CCC(=O)C(=O)[O-]
- glutamate-pyoverdine I (MNXM740313; metacycM:CPD-12096), C56H88N18O22, charge 2, SMILES CC(O)[C@@H]1NC(=O)[C@H](CCCN(O)C=O)NC(=O)[C@@H](NC(=O)[C@H](CCCN(O)C=O)NC(=O)[C@H](CO)NC(=O)[C@H](CCCNC(N)=[NH2+])NC(=O)[C@H](CO)NC(=O)[C@@H]2CCNC3=[N+]2C2=CC(O)=C(O)C=C2C=C3NC(=O)CC[C@H]([NH3+])C(=O)[O-])CCCCNC(=O)[C@H](C(C)O)NC1=O
- L-glutamate (MNXM741173; chebi:29985), C5H8NO4, charge -1, SMILES [NH3+][C@@H](CCC(=O)[O-])C(=O)[O-]
- 2-oxoglutarate-pyoverdine I (MNXM819497; metacycM:CPD-22397), C56H84N17O23, charge 1, SMILES CC(O)[C@@H]1NC(=O)[C@H](CCCN(O)C=O)NC(=O)[C@@H](NC(=O)[C@H](CCCN(O)C=O)NC(=O)[C@H](CO)NC(=O)[C@H](CCCNC(N)=[NH2+])NC(=O)[C@H](CO)NC(=O)[C@@H]2CCNC3=[N+]2C2=CC(O)=C(O)C=C2C=C3NC(=O)CCC(=O)C(=O)[O-])CCCCNC(=O)[C@H](C(C)O)NC1=O
EC numbers: 2.6.1

The same reaction in each source database:
- MetaCyc RXN-20774: glutamate-pyoverdine I + 2-oxoglutarate <=> 2-oxoglutarate-pyoverdine I + L-glutamate
